taurine ABC transporter

Organism: Escherichia coli K-12

Subunits
Taurine-binding periplasmic protein (tauA, UniProt Q47537). Involved in transporter activity. Part of a binding-protein-dependent transport system for taurine.
Taurine transport system permease protein tauC (tauC, UniProt Q47539), 2 copies. Involved in transporter activity. Part of a binding-protein-dependent transport system for taurine. Probably responsible for the translocation of the substrate across the membrane.
Taurine import ATP-binding protein TauB (tauB, UniProt Q47538), 2 copies, EC 3.6.3.36. Involved in nucleotide binding. Part of the ABC transporter complex TauABC involved in taurine import. Responsible for energy coupling to the transport system.

Transport
Taurine: Periplasmic Space => Cytosol; transporter in Inner Membrane
Taurine [Periplasmic Space] + Adenosine triphosphate [Cytosol] + Water [Cytosol] => Taurine [Cytosol] + Adenosine diphosphate [Cytosol] + Phosphate [Cytosol] + Hydrogen Ion [Cytosol]; enzyme in Inner Membrane